A drug

Properties
- Formula: C7445H11318N1984O2184S69
- Exact mass: 165667.6290
- Mol weight: 165772.13
- Type: Peptide
- Sequence: ATRRYYLGAV ELSWDYMQSD LGELPVDARF PPRVPKSFPF NTSVVYKKTL FVEFTDHLFN IAKPRPPWMG LLGPTIQAEV YDTVVITLKN MASHPVSLHA VGVSYWKASE GAEYDDQTSQ REKEDDKVFP GGSHTYVWQV LKENGPMASD PLCLTYSYLS HVDLVKDLNS GLIGALLVCR EGSLAKEKTQ TLHKFILLFA VFDEGKSWHS ETKNSLMQDR DAASARAWPK MHTVNGYVNR SLPGLIGCHR KSVYWHVIGM GTTPEVHSIF LEGHTFLVRN HRQASLEISP ITFLTAQTLL MDLGQFLLFC HISSHQHDGM EAYVKVDSCP EEPQLRMKNN EEAEDYDDDL TDSEMDVVRF DDDNSPSFIQ IRSVAKKHPK TWVHYIAAEE EDWDYAPLVL APDDRSYKSQ YLNNGPQRIG RKYKKVRFMA YTDETFKTRE AIQHESGILG PLLYGEVGDT LLIIFKNQAS RPYNIYPHGI TDVRPLYSRR LPKGVKHLKD FPILPGEIFK YKWTVTVEDG PTKSDPRCLT RYYSSFVNME RDLASGLIGP LLICYKESVD QRGNQIMSDK RNVILFSVFD ENRSWYLTEN IQRFLPNPAG VQLEDPEFQA SNIMHSINGY VFDSLQLSVC LHEVAYWYIL SIGAQTDFLS VFFSGYTFKH KMVYEDTLTL FPFSGETVFM SMENPGLWIL GCHNSDFRNR GMTALLKVSS CDKNTGDYYE DSYEDISAYL LSKNNAIEPR SFSQNPPVLK RHQREITRTT LQSDQEEIDY DDTISVEMKK EDFDIYDEDE NQSPRSFQKK TRHYFIAAVE RLWDYGMSSS PHVLRNRAQS GSVPQFKKVV FQEFTDGSFT QPLYRGELNE HLGLLGPYIR AEVEDNIMVT FRNQASRPYS FYSSLISYEE DQRQGAEPRC NFVKPNETKT YFWKVQHHMA PTKDEFDCKA WAYFSDVDLE KDVHSGLIGP LLVCHTNTLN PAHGRQVTVQ EFALFFTIFD ETKSWYFTEN MERNCRAPCN IQMEDPTFKE NYRFHAINGY IMDTLPGLVM AQDQRIRWYL LSMGSNENIH SIHFSGHVFT VRKKEEYKMA LYNLYPGVFE TVEMLPSKAG IWRVECLIGE HLHAGMSTLF LVYSNKCQTP LGMASGHIRD FQITASGQYG QWAPKLARLH YSGSINAWST KEPFSWIKVD LLAPMIIHGI KTQGARQKFS SLYISQFIIM YSLDGKKWQT YRGNSTGTLM VFFGNVDSSG IKHNIFNPPI IARYIRLHPT HYSIRSTLRM ELMGCDLNSC SMPLGMESKA ISDAQITASS YFTNMFATWS PSKARLHLQG RSNAWRPQVN NPKEWLQVDF QKTMKVTGVT TQGVKSLLTS MYVKEFLISS SQDGHQWTLF FQNGKVKVFQ GNQDSFTPVV NSLDPPLLTR YLRIHPQSWV HQIALRMEVL GCEAQDLY (Disulfide bridge: 153-179, 248-329, 528-554, 630-711, 938-964, 1005-1009, 1127-1275, 1280-1432)

Efficacy
- Bleeding suppressant, Replenisher (coagulation factor)

Targets
- F8* [HSA_VAR:2157v1]

Pathways of the targets
- Complement and coagulation cascades (hsa04610)

Networks
- Coagulation cascade (nt06514)

Class
- Blood modifier agent
- DG02016  Hemostatics
- DG02014  Blood coagulation accelerant
- DG02013  Blood coagulation factor

The drug described above: Damoctocog alfa pegol (INN)
KEGG drug D10759
Also called: Damoctocog alfa pegol (genetical recombination) (JAN); Jivi (TN)

Classification
- Anatomical Therapeutic Chemical (ATC) classification > B BLOOD AND BLOOD FORMING ORGANS > B02 ANTIHEMORRHAGICS > B02B VITAMIN K AND OTHER HEMOSTATICS > B02BD Blood coagulation factors > B02BD02 Coagulation factor VIII
- Therapeutic category of drugs in Japan > 6  Agents against pathologic organisms and parasites > 63  Biological preparations > 634  Human blood preparations > 6349  Others
- Drug groups > Blood modifier agent > DG02016  Hemostatics > DG02014  Blood coagulation accelerant > DG02013  Blood coagulation factor > DG00170  Blood coagulation factor VIII
- Target-based classification of drugs > Not elsewhere classified > Organismal systems > Complement and coagulation > F8* [HSA_VAR:2157v1]
- New drug approvals in Europe [br08329.html] > European public assessment reports (EPAR) authorised medicine
- New drug approvals in Japan [br08318.html] > Drugs with new active ingredients

Comment
- Therapeutic category: 6349
- ATC code: B02BD02
- Chemical structure group: DG00170
- Product (DG00170): D08798<JP> D05409<JP> D10227<JP> D10539<JP> D10758<JP> D10759<JP> D10760<JP> D10771<JP> D10818<JP> D10831<JP> D10842<JP> D12441<JP>

Cross-references
- CAS: 1363853-26-2
- PubChem: 295369349
